Division inhibition protein DicB (dicB, UniProt P09557)

Organism: Escherichia coli K-12

Reactions it takes part in:
Qin prophage; cell division inhibition protein => Division inhibition protein DicB

Function:
Involved in cell division inhibition; this function can be repressed by DicA and DicC proteins as well as antitoxin CbeA (yeeU).